bZIP transcription factor complex, Cebpa-Ddit3
Organism: Rattus norvegicus
Complex Portal accession: CPX-60
Also called: CHOP-C/EBPalpha complex
Assembly: Heterodimer

Transcription factor complex which binds to a specific DNA consensus sequence to regulate transcription. The DNA recognition sequence depends on the composition of the bZIP dimer with the complex either binding to the preferred region of one of the partners or to a novel bZIP cognate site. Ddit3 binding to Cebpa inhibits Cebpa homodimerisation and therefore activation of transcription of Cebpa-specific genes. Induced in response to ER stress, nutrient deprivation and certain toxins. Induces cell cycle arrest and apoptosis in response to ER stress.

Properties: Dimerization is mediated by the basic leucine-zipper (bZIP) 60-80 amino acid domain, consisting of a highly conserved DNA binding basic region and a more diversified leucine zipper dimerization region. The latter domain adopts an alpha helical structure where leucine, or leucine-like, side chains line up on the same side of the helix and interact with the alpha helix of the leucine zipper of the other family member to enable dimer formation. DNA binding specificity appears to be linked to low-affinity binding sites which guide transcription factors to their cognate target sites.

Gene Ontology: negative regulation of transcription by RNA polymerase II (GO:0000122); RNA polymerase II transcription regulatory region sequence-specific DNA binding (GO:0000977); DNA-binding transcription repressor activity, RNA polymerase II-specific (GO:0001227); nucleus (GO:0005634); CHOP-C/EBP complex (GO:0036488)

Components:
- Cebpa (CCAAT/enhancer-binding protein alpha, UniProt P05554), 1 copy
- Ddit3 (DNA damage-inducible transcript 3 protein, UniProt Q62857), 1 copy

Evidence: physical interaction evidence used in manual assertion (ECO:0000353); intact:EBI-10634929
References: PMID 23850759, PMID 8657121, PMID 28186491